Pathway figure: Biological pathways targeted for therapy in renal cell carcinoma based on a knowledge of the underlying genetic changes and downstream biological consequences
Paper: Renal cancer biomarkers: the promise of personalized care. Naveen S Vasudev, et al. BMC Med. 2012;10:112-112. PMC3521191, F1
Candidate Homo sapiens genes, from OCR of the figure and alias matching: VHL, PTEN, CCND1

Caption: Biological pathways targeted for therapy in renal cell carcinoma based on a knowledge of the underlying genetic changes and downstream biological consequences. Loss of function of the VHL tumour suppressor gene leads to stabilisation of hypoxia-inducible factor alpha (HIFα). Activated HIF translocates into the nucleus and leads to the transcription of a large number of hypoxia-inducible genes including vascular endothelial growth factor (VEGF) and platelet derived growth factor (PDGF). Mammalian target of rapamycin (mTOR) is a kinase within the PI3K/Akt pathway that can promote cell growth and survival pathways as well as causing accumulation of HIF. Bevacizumab is a monoclonal antibody to VEGF whilst sunitinib, sorafenib, axitinib and pazopanib are VEGF receptor tyrosine kinase inhibitors. These agents are thought to primarily function as antiangiogenic agents, inhibiting ligand binding or downstream receptor signalling of VEGF and PDGF on endothelial cells. Temsirolimus and everolimus inhibit the kinase activity of the mTOR complex 1 (mTORC1). Reproduced with permission from Elsevier©. From []. HIF: hypoxia-inducible factor; mTOR: mammalian target of rapamycin; mTORC1: mTOR complex 1; PDGF: platelet derived growth factor; PTEN: phosphatase and tensin homolog; VEGF: vascular endothelial growth factor; VEGFR: vascular endothelial growth factor receptor.
